Glycine biosynthesis in Wolbachia pipientis wMel

Class: Amino-acid biosynthesis

Sub-pathway: glycine from L-serine
Step 1 of 1: Serine hydroxymethyltransferase, gene glyA (WD_1035), UniProt Q73GC3, EC 2.1.2.1
  (6R)-5,10-methylene-5,6,7,8-tetrahydrofolate + glycine + H2O = (6S)-5,6,7,8-tetrahydrofolate + L-serine [RHEA:15481]
  Cofactors: pyridoxal 5'-phosphate
  Location: Cytoplasm
  Evidence for the pathway: by sequence model
